# The Bacterial/Archaeal Nanocompartment Encapsulin Shell Protein1 (BANC-SP1) Family (TC 1.S.6)

Transporter Classification Database family. Class 1: Channels/Pores; subclass 1.S: .

The Bacterial/Archaeal Nanocompartment Encapsulin Shell Protein1 (BANC-SP1) Family

The two main classes of microbial protein compartments are bacterial microcompartments (BMCs) and encapsulin nanocompartments (ENCs). Encapsulins self-assemble into proteinaceous shells with diameters between 24 and 42 nm and are defined by the viral HK97-fold of their shell protein (Giessen 2022). Encapsulins have the ability to encapsulate dedicated cargo proteins, including ferritin-like proteins, peroxidases, and desulfurases. Encapsulation is mediated by targeting sequences present in all cargo proteins. Encapsulins are found in many bacterial and archaeal phyla and have been suggested to play roles in iron storage, stress resistance, sulfur metabolism, and natural product biosynthesis. Phylogenetic analyses indicate that they share a common ancestor with viral capsid proteins. Many pathogens encode encapsulins, and recent evidence suggests that they may contribute toward pathogenicity. The existing information on encapsulin structure, biochemistry, biological function, and biomedical relevance is reviewed by Giessen 2022

Sutter et al. 2008 showed, using X-ray crystallographic, biochemical and EM experiments, that a widespread family of conserved bacterial proteins, the linocin-like proteins, form large assemblies that function as a minimal compartment to package enzymes. We refer to this shell-forming protein as 'encapsulin'. The crystal structure of such a particle from Thermotoga maritima determined at 3.1-angstroms resolution revealed that 60 copies of the monomer assemble into a thin, icosahedral shell with a diameter of 240 angstroms. The interior of this nanocompartment is lined with conserved binding sites for short polypeptide tags present as C-terminal extensions of enzymes involved in oxidative-stress response.